Causal activity model. Organism: Homo sapiens.

1. molecular carrier activity, enabled by LBP [direct assay: PMID 7537731]
   lipopolysaccharide => lipopolysaccharide [PMID 7537731]
   occurs in: extracellular region [PMID 7537731]
   part of: toll-like receptor 4 signaling pathway [PMID  27986454]

2. molecular carrier activity, enabled by CD14 [direct assay: PMID 1698311]
   lipopolysaccharide => lipopolysaccharide [PMID 1698311, PMID 7537731]
   occurs in: extracellular region [PMID 7537731]
   part of: toll-like receptor 4 signaling pathway [PMID 27986454]

3. signaling receptor activity, enabled by TLR4 [direct assay: PMID 16751103]
   input: TIRAP [PMID 16751103]
   occurs in: plasma membrane [PMID 12055629]
   part of: toll-like receptor 4 signaling pathway [PMID 10196138]
   small-molecule activator (+): lipopolysaccharide
   directly positively regulates (+) step 4 (TIRAP signaling adaptor activity) [direct assay: PMID 16751103]

4. signaling adaptor activity, enabled by TIRAP [direct assay: PMID 16751103]
   input: MYD88 [PMID 16751103]
   occurs in: plasma membrane [PMID 16751103]
   part of: toll-like receptor 4 signaling pathway [PMID 16751103]
   directly positively regulates (+) step 5 (MYD88 signaling adaptor activity)

5. signaling adaptor activity, enabled by MYD88 [direct assay: PMID 16751103]
   input: IRAK4 [PMID 19592493]
   occurs in: plasma membrane [PMID 16751103]
   part of: toll-like receptor 4 signaling pathway [PMID 16751103]
   directly positively regulates (+) step 6 (IRAK4 protein serine/threonine kinase activity) [direct assay: PMID 16751103]

6. protein serine/threonine kinase activity, enabled by IRAK4 [biological aspect of ancestor: GO_REF:0000033]
   input: IRAK2 [PMID 11960013]
   occurs in: cytoplasm [GO_REF:0000033]
   part of: toll-like receptor 4 signaling pathway [PMID 35977521]
   directly positively regulates (+) step 7 (IRAK2 signaling adaptor activity) [biological aspect of ancestor: GO_REF:0000033]

7. signaling adaptor activity, enabled by IRAK2 [direct assay: PMID 17878161]
   input: TRAF6 [PMID 33799071]
   occurs in: cytoplasm [PMID 17878161]
   part of: toll-like receptor 4 signaling pathway [PMID 17878161]
   directly positively regulates (+) step 8 (TRAF6 ubiquitin protein ligase activity) [direct assay: PMID 17878161]

8. ubiquitin protein ligase activity, enabled by TRAF6 [direct assay: PMID 33799071]
   input: TRAF6 [PMID 33799071]; ECSIT [PMID 21525932]
   occurs in: cytoplasm [PMID 22851693]
   part of: protein K63-linked ubiquitination (part of toll-like receptor 4 signaling pathway) [PMID  33799071]
   directly positively regulates (+) step 9 (ECSIT molecular adaptor activity) [direct assay: PMID 33799071]

9. molecular adaptor activity, enabled by ECSIT [direct assay: PMID 25371197]
   input: TRAF6 [PMID 25371197]; MAP3K7 [PMID 25371197]
   occurs in: cytoplasm [PMID 17344420]
   part of: toll-like receptor 4 signaling pathway [PMID 25371197]
   directly positively regulates (+) step 10 (MAP3K7 protein serine/threonine kinase activity) [direct assay: PMID 25371197]

10. protein serine/threonine kinase activity, enabled by MAP3K7 [direct assay: PMID 11460167]
   input: CHUK [PMID 26189595]
   occurs in: cytoplasm [PMID 12242293]
   part of: toll-like receptor 4 signaling pathway [PMID 25371197]
   directly positively regulates (+) step 11 (CHUK IkappaB kinase activity) [direct assay: PMID 11460167]

11. IkappaB kinase activity, enabled by CHUK [biological aspect of ancestor: GO_REF:0000033]
   input: NFKBIA [PMID 9244310]
   part of: non-canonical NF-kappaB signal transduction (part of toll-like receptor 4 signaling pathway) [PMID 26189595]
   directly negatively regulates (-) step 12 (NFKBIA molecular sequestering activity) [biological aspect of ancestor: GO_REF:0000033]

12. molecular sequestering activity, enabled by NFKBIA [direct assay: PMID 7479976]
   input: RELA [PMID 7479976]
   occurs in: cytoplasm [PMID 1493333]
   part of: negative regulation of non-canonical NF-kappaB signal transduction (part of toll-like receptor 4 signaling pathway) [PMID 7479976]
   directly negatively regulates (-) step 13 (RELA DNA-binding transcription factor activity) [direct assay: PMID 7479976]

13. DNA-binding transcription factor activity, enabled by RELA [direct assay: PMID 19103749]
   occurs in: nucleus [PMID 1493333]
   part of: non-canonical NF-kappaB signal transduction (part of toll-like receptor 4 signaling pathway) [PMID 12048232]

Gene products: CD14, CHUK, ECSIT, IRAK2, IRAK4, LBP, MAP3K7, MYD88, NFKBIA, RELA, TIRAP, TLR4, TRAF6

Model: MYD88-dependent TLR4 signaling pathway leading to NF-kappa-B activation (Human)